PCSK4
Organism: Homo sapiens
Protein name: Proprotein convertase subtilisin/kexin type 4

Ligands in cell-cell communication lists:
- CD47 (Leukocyte surface antigen CD47): listed by Cellinker (via LIANA), NicheNet v2